Relations of Homo sapiens INPP5A in PANTHER, through Pathway Commons
Pathway Commons derived these pairs by rule from the database's reactions. Any PMIDs belong to those reactions, and may not test the pair.

INPP5A catalyses a step that follows the step catalysed by GNB1 [PMID 1333955, 1374290, 1376928, 1599430, 1644792, 1705565 and 27 more]; GNB2 [PMID 1374290, 1376928, 1599430, 1705565, 1718960, 2011584 and 10 more]; GNB3 [PMID 1333955, 1374290, 1376928, 1599430, 1644792, 1705565 and 27 more]; GNB4 [PMID 1374290, 1376928, 1599430, 1705565, 1718960, 2011584 and 10 more]; GNB5 [PMID 1374290, 1376928, 1599430, 1705565, 1718960, 2011584 and 10 more]; GNGT1 [PMID 1374290, 1376928, 1599430, 1705565, 1718960, 2011584 and 10 more]; GNGT2 [PMID 1374290, 1376928, 1599430, 1705565, 1718960, 2011584 and 10 more]; INSR; IRS1; PDPK1; PIK3CA [PMID 2174051, 7624799, 7713498, 8246984, 9113989, 10358929 and 2 more]; PIK3CB [PMID 2174051, 7624799, 7713498, 8246984, 9113989, 10358929 and 2 more]; PIK3R1 [PMID 2174051, 7624799, 7713498, 8246984, 9113989, 10358929 and 2 more]; PIK3R2 [PMID 2174051, 7624799, 7713498, 8246984, 9113989, 10358929 and 2 more]; PIK3R3 [PMID 2174051, 7624799, 7713498, 8246984, 9113989, 10358929 and 2 more]; PIK3R5 [PMID 2174051, 7624799, 7713498, 8246984, 9113989, 10358929 and 2 more].